Organism: Saccharomyces cerevisiae S288c
Source: YEASTRACT+ (part 2 of 2)
Targets: 4751 genes: 46 with DNA binding evidence, 4745 with expression evidence, 40 with both
Sign: positive means that the factor raises the gene's expression

PRP6, MRX18, UBP14, AKL1, ORC2, TRM7, YBR062C, CNM1, NRG2, ALG14, RDH54, PFF1, YBR075W, SLM4, RPG1, SEC18, UBC4, TEC1, MIS1, IST2, POL30, DPB11, SMC3, PSF2, YJL070C,
DLS1, MRPL8, NUP82, YHC3, IKS1, TIM54, PEP8, CHM7, UBX6, AIM22, MHP1, NSP1, NUP192, SNX4, KAR2, HCA4, ECM19, SDC25, YAR009C, YCL075W, YDR034C-D, YBL005W-B, YDR098C-B, YDR316W-B, YEL076C-A,
YER138C, YFL002W-A, YGR038C-B, YAR010C, YGR109W-B, YHL009W-B, YHL009W-A, YIL080W, YIL082W-A, YJR027W, YJL113W, LYS21, YLR035C-A, YLR227W-B, YLR410W-A, YML039W, YML040W, YMR045C, YOL103W-B, YOR343W-B, YPL257W-B, YPR137C-B, YPR158C-C, YBL101W-A, YDR210C-D,
YDR210W-B, YDR261C-D, YDR261W-B, YFL002W-B, YGR161W-B, YJR029W, YLR410W-B, YMR050C, YNL054W-B

Microarray analysis - wt vs TF mutant (indirect evidence; Moxley 2009, PMID 19346491). Strain BY4741. Condition: YNB media supplemented with 20 mg/L methionine. Genes negatively regulated (2396):
SEO1, YAL065C, TDA8, FLO9, NHP6B, PHO3, PHO5, PBY1, RXT2, YBR096W, MMS4, FES1, EXO84, SIF2, YMC2, VID24, IML3, AIM3, ALG1, PTC4, TPS1, VMA2, OPY1, AGP2, YBR134W,
MEC1, YBR138C, IRA1, RTC2, TBS1, CNS1, SLI15, CDC28, TOS1, UBS1, SSE2, NPL4, UMP1, EHT1, SMP1, YPC1, GDT1, RPL21A, RIM2, MED8, YBR197C, KTR4, BEM1, MCM7, YBR206W,
FTH1, ERV15, NGR1, SDS24, OM14, YBR232C, VHC1, ABD1, PRP5, ERT1, VVS1, ARO4, DUT1, SRB6, TRS20, MTC4, RIB5, POP4, SHG1, RGD1, TAE1, SHM1, TSC10, REI1, MRPL37,
BIT2, EFM2, CHK1, DPB3, DUG2, HAB1, YBR287W, SNF5, VBA2, PCA1, PAU24, COS2, VBA3, VAC17, MRC1, PRD1, PEX34, KAR4, PBN1, KTA1, MGR1, YCL041C, YCL042W, GLK1, GID7,
LSB5, MXR2, FUS1, AGP1, NFS1, BUD3, ILV6, STP22, PGS1, RER1, MRPL32, YCP4, CIT2, YCR006C, SAT4, RVS161, ADP1, PGK1, POL4, CTO1, CWH43, YCR018C-A, HTL1, HSP30, YCR023C,
PMP1, RHB1, FEN2, RPS14A, SNT1, ELO2, PHO87, PER1, ARE1, TAH1, TVS1, RAD18, SED4, CPR4, IMG2, RSA4, ERS1, FUB1, PTC6, CSM1, YCR090C, MSH3, YCR102C, PAU3, AAD4,
YDL241W, AIM6, GYP7, SSB1, WHI4, HBT1, RRI1, SHR3, NHP2, GLE1, YCX1, MGT1, YDL199C, RPL41A, AIR2, PAR32, YDL172C, GLT1, CDC9, DMO2, CMR1, ATG9, COP1, CCT4, CRD1,
RPO21, SCM3, ARF2, RPL35B, STF1, VCX1, PCL2, YDL124W, UBP1, YFH1, IWR1, YDL114W, TRM3, TMA17, YDL109C, KIN28, POL3, BUG1, YDL096C, PMT5, UBX3, RAM1, ASM4, YDL086W, RPP1A,
MDH3, AHK1, YET3, TSR1, YDL057W, PSA1, MCH1, SLC1, NPC2, FAD1, NAT1, PUS9, GPR1, SLM3, MRX9, YDL023C, GPM2, OSH2, ERP3, TSC13, SLX5, GRX6, RPT2, MED2, NHP10,
RMD1, RCR2, RAD57, MAF1, YDR008C, SNQ2, RPL4B, VPS54, YDR029W, PST2, MRH1, YDR034C-A, ENA5, ENA2, ENA1, RSM10, NRG1, HEM13, HEM12, TPI1, DET1, EMC10, YOS9, UBC5, AIM7,
OCA6, DOA4, FMP16, IPT1, SED1, PET100, VPS41, SSS1, VTC5, ILT1, RLI1, UBC13, GIS1, BMH2, TVP15, ARP10, TMN2, YDR109C, MRPL1, TMA64, KIN1, ARO1, CCW22, VPS61, RUB1,
ENT5, YDR154C, CPR1, HOM2, SSY1, NBP2, HSP42, RSM24, CDC1, SND1, YDR187C, CCT6, RVB1, HST4, NUP42, MSS116, CAB5, RKM2, SPC19, COQ4, UME6, TCP1, AHA1, YDR215C, ADR1,
RAD9, HTA1, PCF11, IVY1, COX20, FMN1, MNN10, VHS1, YDR248C, PAM1, MET32, RKM4, HSP78, YAP6, EXG2, DIN7, AKR1, CIA1, CCC2, YDR274C, PMP3, MTH1, YDR278C, PHM6, GCN2,
DPP1, HRQ1, ATP5, PRO1, GPI11, PMT7, SRB7, GIC2, SUM1, TFB1, YFT2, YDR327W, PEX3, IRC3, SWR1, MSN5, MRX8, MRPS28, YDR338C, YDR341C, HXT7, HXT6, YDR344C, YPS7, YPQ2,
TRP4, SPC110, GGA1, YDR360W, CDC40, MOR1, XRS2, DXO1, VPS74, BCS1, LSM6, NKP1, ATO3, MUS81, CIN10, RVS167, SAC7, IAT4, SHE9, RPT3, YDR396W, NCB2, RPB7, PDR15, STE14,
DFM1, RRP17, ERD1, SYF1, RAD30, ARO80, CAD1, SNX41, PPM1, GPI19, DOT1, APT2, SSN2, UTP6, RPS18A, YHP1, NHX1, PFA5, TFB3, TLG1, TRS31, YDR476C, SNM1, PHO8, VPS60,
PAC11, IZH1, MZM1, SAM2, LPP1, GMC1, GIN4, SMT3, GRX2, EMI2, GRH1, EUG1, FPR2, SPS1, SNA2, RBA50, APA2, KRE28, FIT1, YDR535C, PAD1, FDC1, IRC4, YDR541C, PAU10,
YRF1-1, YEL077C, YEL074W, YEL073C, YEL068C, HPA3, AVT2, CAN1, PRB1, SOM1, PCM1, AFG1, RML2, PAU2, FRD1, YEL045C, YEF1, RAD23, ANP1, HYP2, SPF1, BUD16, YEL028W, VMA3, YEL025C,
RIP1, GEA2, PXP1, EAF5, PMP2, GTT3, UBC8, GLC3, YEA6, YEA4, IRC22, FMP52, YND1, PAC2, SEC3, NTF2, YER010C, TIR1, HEM14, SPC25, ISC1, GPA2, YAT2, CHO1, GAL83,
YPT31, EDC2, PHM8, HVG1, GLN3, MXR1, ERG28, SPO73, SAP1, HOM3, RPL34A, PCL6, CEM1, THO1, RRT13, RGI1, MOT2, ARG56, VTC1, PTP3, ICP55, YER079W, GET2, LDM1, AIM10,
DOT6, MET6, YER091C-A, IES5, AIM11, PUP3, RAD51, AST2, RTT105, GLE2, FLO8, AVT6, GLO3, RSP5, COX15, UBP5, SPT15, SPI1, YER152C, PET122, OXA1, YER158C, SPT2, RAD4, GCG1,
DNF1, BCK2, GRX4, ECM32, BMH1, FAU1, TOG1, YER189W, YRF1-2, YFL066C, YFL064C, YFL063W, COS4, THI5, AAD16, AAD6, AGP3, AQY3, EMP47, OTU1, LAM5, MOB2, AGX1, GAT1, PAU5,
LPD1, SMX2, GNA1, AUA1, BLM10, VTC2, SPB4, LOC1, RPN11, FAR7, GCN20, UBP6, IOC3, CMK1, GSY1, YFR018C, CSS2, ATG18, ROG3, LSB3, PTR3, RPL29, QCR6, CDC26, OSW7,
ERJ5, KEG1, IRC6, DUG1, MRX20, CNN1, KGD4, RET2, HXK1, PAU11, ZRT1, HXK2, BRR6, SHE10, OST5, VRG4, SDT1, EDC1, NIF3, BOL2, YGL218W, KIP3, CLG1, SKI8, NCS6,
SIP2, SPT16, YGL204C, KEX1, EMP24, YIP4, MDS3, HOS2, YGL193C, STR3, GTS1, TOS3, YGL176C, XRN1, NUP49, SUA5, HUR1, PMR1, CUP2, YRB30, YIP5, RCK1, RRT6, TIP20, GPI10,
HUL5, YGL140C, YGL138C, MRM2, RPL1B, ITC1, SNT2, CEG1, CWC23, MET13, MON1, RPS2, GPG1, COQ8, CDC20, SNF4, YGL114W, SLD3, NSA1, RMD9, VPS73, SEH1, USE1, TOS8, PAN2,
NUP145, NBP35, SCY1, MIY3, MPC1, HNM1, MPS2, HSF1, YGL072C, NPY1, SGF73, ALG2, MRH4, PKP2, OLE1, PRM8, MST27, ALG13, RIM8, RNA15, DST1, HEM2, YGL039W, OCH1, PNC1,
YGL034C, SCW11, CWH41, TRP5, PIB2, ALK1, CKB1, ERG4, MPO1, PMA1, PMC1, ERP6, ERG26, TFG2, UGA1, YGR026W, RPS25A, MSP1, GSC2, CAX4, ORM1, YGR039W, BUD9, NQM1, YGR045C,
TFC4, SCM4, MUP1, RSC1, ERG25, COX18, YGR064W, VHT1, ART5, YGR069W, YGR073C, SMD1, PEX8, TOM20, GCD2, RPL11B, PIL1, PDC6, PRP31, DBF2, DRN1, RRP46, ASK10, ESP1, TEL2,
PCP1, VOA1, CLB1, CLD1, COG2, YGR122W, PPT1, VSB1, YGR127W, YGR130C, FHN1, PEX4, THI4, ECL1, NAT2, GPC1, CCM1, RSR1, CYS4, PTI1, CHO2, RTS3, TIF4631, GTR2, MRPS35,
YIP1, RBG2, ERG1, YGR176W, ATF2, OKP1, TIM13, TYS1, HIP1, TDH3, XKS1, SKI6, SNG1, YPP1, PMT6, YGR201C, YCH1, ADE3, MVB12, YGR210C, ZPR1, RSM27, CCH1, HSV2, DIE2,
PHB2, NAS6, PHO81, YHB1, MIC26, SPG1, SOL4, MGA1, RIE1, NOP19, ENO1, GND2, TNA1, APL6, BUD32, SAY1, FOL2, HUA1, YGR269W, YGR272C, TAF1, RNH70, CWC22, ERV29, BIO2,
MAL13, MAL12, YRF1-3, YHL050C, YHL049C, ARN2, PAU13, ARN1, CBP2, MUP3, VMR1, GUT1, GOS1, ECM29, YHL026C, RIM4, AIM17, APM2, DUR3, YLF2, OTU2, YHL008C, SHU1, OSH7, LEU5,
TCD1, NEM1, GPA1, ERG11, TDA3, RPL27A, YSC83, RPS27B, VMA16, DAP2, RRM3, SRB2, DOG2, DOG1, SMF2, MED6, VMA22, GIC1, DYS1, RRP4, ERG7, PPE1, PTC7, NMD2, YHR078W,
SAM35, HXT4, AHT1, HXT5, PAL2, SFB3, TRA1, GEP4, SBE22, CDC12, GGA2, CTM1, ERP5, TOM71, ORC6, SET1, MSH1, EPT1, NDT80, YHS7, ARP1, YHR131C, ECM14, YCK1, SPL2,
ARO9, YHR138C, SPS100, YHR140W, DSE2, DCD1, IMP3, MTC6, SPO16, LIN1, REC104, KEL1, TDA11, YAP1801, MPC2, SOL3, DNA2, PRP8, CDC23, NMD3, ENO2, CTR2, ROF1, STB5, YHR180W,
SVP26, GND1, KOG1, IKI1, PTH1, ERG9, CTF8, LNP1, MDM31, SMN1, SCH9, SKN7, SET5, CRG1, YHR210C, FLO5, YHR213W, YHR214W, YHR214W-A, PHO12, YHR219W, YIL177C, PAU14, YIL175W, VTH1,
CSS1, YIL168W, YIL165C, NIT1, SUC2, SMU2, POT1, AIM20, COA1, GUT2, ESL1, PAN6, NDC80, SSL2, CCT2, AXL2, TMA108, OM45, TAO3, AYR1, SIM1, POG1, QDR2, RPI1, RHO3,
HIS5, HOS4, COX5B, YIL108W, MOB1, XBP1, SGA1, RSM25, ICE2, AVT7, KTR7, SDS3, CAB2, RCI37, SPO22, YIL067C, ARC15, YIL059C, YIL058W, RGI2, YIL055C, MMF1, DFG10, NEO1, SYG1,
MET30, PIG2, APQ12, CKA1, SSM4, YIL025C, YKE4, HIS6, BAR1, MNT3, PDR11, YIL012W, DOT5, EST3, EPS1, CFD1, INP51, MPH1, DJP1, YIR020C, MRS1, SEC11, MND2, YVH1, DAL2,
LYS1, NRE1, IRC24, GTT1, YPS6, PAU15, YIR043C, YJL225C, PAU1, VTH2, IMA4, YJL220W, HXT9, REE1, IMA5, HXT8, YJL213W, OPT1, PEX2, CBP1, NUC1, YJL206C, RCY1, PRP21, YJL202C,
ELO1, BUD19, ATG36, GON7, ATG27, KRE9, TOH1, ASG7, ERG20, TPK1, YJL163C, FMP33, HSP150, CIS3, FAR1, SSY5, FBP26, SNA3, YJL150W, SFH5, ROQ1, TIM17, YAK1, RPB4, YUR1,
LSM1, MTC1, YJL119C, PRM10, YJL107C, IME2, MEF2, GSH1, LSB6, CHS6, SAP185, PHS1, MRPL49, BCK1, YJL027C, RNR2, RRN7, PET130, BBC1, MPS3, TPH3, CCT3, MAD3, VTC4, CTK2,
SYS1, OST1, PRE3, AVT1, POL31, TDH2, CAL4, PEX39, GPI14, TES1, LSM8, BNA1, RBH2, GEA1, HUL4, YJR037W, MLO127, GEF1, POL32, VPS55, TAH11, ANB1, OSM1, RAD7, BFA1,
CDC8, APS2, CBF1, NTA1, CCT5, ARP3, YAE1, HAM1, LIA1, MIR1, YJR084W, YJR087W, EMC2, JSN1, BUD4, FIP1, IME1, YJR096W, YJR098C, AIM25, URA8, ECM27, LIH1, PXP2, YJR115W,
TDA4, STE24, ILM1, YJR124C, ENT3, RSF2, MNS1, MCM22, TIM8, TTI2, IML1, RPS4A, YJR154W, THI11, HXT16, MPH3, COS5, YJR162C, PAU16, COS9, SRY1, JEN1, OXP1, YRA2, SAC1,
TRP3, UBA1, CBT1, EMC3, ADD66, LOS1, TOR2, YKL202W, PTK1, YKT6, MIA40, MST1, DPH2, CNB1, SPE1, LOT5, FAS1, STE3, YKL177W, LST4, ZRT3, TPO5, NNK1, KKQ8, TPK3,
PIR1, YKL162C-A, YKL162C, ELF1, RCN1, RSM22, GPM1, LTV1, MRP8, SDH3, OCT1, MYO3, PGM1, SRP21, DGR2, PRR1, YKL115C, APN1, SLD2, AAT1, GFA1, YKL102C, CWP2, CWP1, YJU2,
YJU3, MBR1, YKL091C, MIF2, CAB3, CYT2, SMY1, MUD2, STB6, OSI1, YKL069W, YNK1, YKL066W, YET1, MNR2, FBA1, MPE1, NUP120, OAR1, ASK1, DCW1, PRI2, MMO1, SPC42, PTM1,
YKL036C, UGP1, TCD2, URA6, HCS1, PRP40, LAC1, DID4, PAP1, OSH6, FPT1, ALY1, GMH1, SPO14, DAL80, CAF4, UTH1, YKR045C, PLN1, YKR047W, TRK2, MRS4, YSR3, DYN1, GLG1,
PAM17, GPT2, BET3, SIS2, YKR075C, MSA2, VPS501, HBS1, TVP38, TGL4, SRL3, MLP1, UBP11, SIR1, FLO10, GEX2, YLL067C, YLL066C, PAU18, AYT1, MHT1, MMP1, HSU1, JLP1, YLL056C,
YCT1, YLL053C, AQY2, LDB18, FPS1, SDH2, VPS13, YLL032C, FRA1, HSP104, PAU17, SSA2, SPA2, YLL020C, KNS1, COX19, BPT1, MMM1, RTT109, DNM1, LOT6, GAT3, PML1, YEH2, IRC25,
IZH3, UBR2, SED5, AAT2, ADE16, YLR030W, RAD5, SMF3, PAU23, AFB1, TRX1, PDC1, FRE8, MLO50, EMA19, NRS1, SPT8, ERG3, SHM2, PER33, PET309, LAM6, RPL10, EMP46, SRL2,
RAX2, ARP6, SMC4, CSF1, GAA1, XDJ1, NYV1, LCL2, SEN2, CCW12, YLR111W, CFT2, MSL5, SRN2, YPS1, YLR122C, YLR125W, YLR126C, DCN1, ACE2, TIS11, RKM5, RRN5, SMD3, GID11,
PCD1, YLR152C, ACS2, RNH203, YLR159W, YLR161W, YLR162W, MAS1, SEC10, TAG1, YLR177W, TFS1, YLR179C, SAM1, VTA1, SWI6, RPL37A, ATG26, HCR1, NCW2, NMT1, YLR202C, QRI5, ENT2, HRD3,
SEC13, PNP1, CLB4, ATG38, CRR1, CPR6, MSC3, CCC1, UCC1, CDC42, YLR230W, BNA5, YLR232W, TOP3, THI7, CSC1, ARV1, GPN3, ERF2, IRC20, RCK2, HAP1, YLR257W, HSP60, BOP2,
DCS1, YLR279W, RSO55, NNT1, YLR287C, GCD7, YHC1, ECM38, EXG1, YLR302C, MET17, UBC12, CDA2, NKP2, TAD3, YLR317W, BUD6, PEX30, TMA10, REC102, VRP1, KAP95, YLR349W, ORM2, NIT3,
LUG1, RSC2, GRX8, YLR365W, ARC18, ELO3, VID22, STP3, SEC61, CSR1, CTF3, SMC6, STE23, COX8, VIP1, VPS36, RPN13, MAG2, DIF1, LSM3, MRPL4, ECM7, VMA6, RPL6B, HMG2,
FMP27, YLR456W, YLR458W, GAB1, PAU4, YLR464W, YRF1-4, YRF1-5, YML133C, COS3, COX14, MSC1, PGA3, PHO84, GTR1, NDI1, ATR1, COQ5, URA5, SEC65, CUE4, TSL1, ARG81, GIM5, PRE8,
UFO1, ALO1, DUS1, WAR1, COG8, RPS1B, PIF1, NTE1, SML1, CMP2, CYB2, SUR7, GAL80, RSE1, GSF2, CAT2, YMD8, AMD1, RAD52, RCF1, TSA1, YOX1, RPS18B, NSE5, UNG1,
OST6, TAF11, TRM9, TRM12, YML003W, MIX17, AIM34, PLB2, ADI1, STB4, MSS1, MRPL3, YMR027W, FAR8, HOF1, ARG80, MCM1, NUP116, YMR052C-A, STV1, BUB2, FET3, SEN15, SAM37, KAR5,
SOV1, AVO2, TVP18, CTF18, NAM7, YMR085W, SEG1, SNZ1, MUB1, LAF1, YPK2, PGM2, HFD1, YMR114C, MGR3, ASC1, SPC24, SHH3, ASI1, YMR119W-A, RPL15B, YMR122C, PKR1, DPI35, RIM11,
YMR141C, RPL13B, RPS16A, FDO1, NDE1, LDO45, SWP1, IMP1, RIM13, YMR155W, TPP1, ATG16, MSS11, CEP3, ALD3, ALD2, DDR48, YMR173W-A, PAI3, ECM5, SPT21, YMR181C, RGM1, ADD37, HSC82,
YMR196W, CLN1, ROT1, RAD14, ERG2, TOM40, PFK2, ERG12, DML1, EFR3, SCJ1, GAS3, ERG8, FMP42, FSH2, MRPL44, MTF1, TAF9, BCH1, RPL20A, FAA4, GAD1, HOR7, GFD1, ROY1,
TPS3, YMR262W, SAP30, YMR265C, PPA2, SCS7, ZDS1, RCE1, FCP1, GPI12, RIT1, NGL2, DSS1, HER2, GSR1, LCB1, LIP1, UBP15, SCW10, TGL3, PRE5, YMR315W, DIA1, ADH6, YMR320W,
SNO4, ERR3, PAU19, YRF1-6, YNL338W, SNZ2, THI12, RPD3, PEX6, EGT2, PFA3, FIG4, LEM3, KRE1, VNX1, ABH1, PHA2, ATP11, EMW1, RFA2, SKP2, STB1, MCK1, YPT11, TOS6,
TRF5, CLA4, MRX6, RIM21, PUS4, MID1, RFC3, CAF40, MRPL10, WSC2, POP3, HCH1, ERG24, PRM1, CAF120, YNL276C, GOR1, SEC2, LYP1, YIF1, POL2, DSL1, NRD1, CWC25, SLA2,
ATG2, ZWF1, LAP3, KEX2, BNI4, CNM67, ATG4, SSU72, ALG9, PEX17, SSB2, YNL208W, RIO2, SPS19, PSY2, NNR1, YNL198C, YNL193W, DUG3, YNL190W, KAR1, MRPL19, NPR1, PBR1, RPS3,
MRPL22, MDG1, PSD1, FMP41, IBD2, YGP1, ASI2, PGA1, IGO1, NSG2, INN1, YNL150W, MFA2, FYV6, KRE33, TEP1, NAF1, MRP35, DMA2, YNL115C, YNL109W, YNL108C, APP1, YNL092W, NST1,
SNN1, SAL1, PMS1, NIS1, MSK1, FKH2, RPL9B, SUN4, AQR1, YDJ1, MTQ1, POR1, VAC7, MSG5, SNI445, ALG11, YNL046W, YIP3, BOP3, COG6, YNL040W, BDP1, GPI15, IDH1, SIW14,
HHF2, KTR5, SAM50, PUB1, PBI2, YNL011C, ASI3, SIS1, LST8, PET8, DOM34, VPS27, LRO1, NRM1, PRP2, PHO91, YNR014W, ARE2, ATP23, MPP6, YNR025C, BUD17, ALG12, SSK2, PPG1,
ABZ1, SOL1, MRPS12, COQ2, YNR042W, MVD1, AGA1, LYS9, HOL1, BIO4, YNR061C, YNR065C, DSE4, MAN2, AIF1, PAU6, AAD15, BDS1, YOL163W, YOL162W, PAU20, CSS3, ENB1, HPF1, ZPS1,
YOL153C, PSF3, NOP8, RIB4, RRP40, ARG8, CDC33, ALR1, VPS68, TRM13, TRM11, SMF1, RPL18A, MCH4, MSN1, PAP2, SKM1, MSB4, MDY2, SHR5, YOL107W, YOL106W, TPT1, PKH2, YOL099C,
HMI1, RFC4, TRM10, SPO21, ATG34, ATG19, IRA2, YOL075C, DSC2, SDH5, NBA1, HST1, RTG1, INP54, CRT10, APM4, PRS5, MAM3, ARG1, YOL057W, GPM3, THI20, PSH1, DDR2, RRT8,
PEX15, RPS15, PRE6, YOL036W, OPI10, GAS5, MIM1, LAG2, IFM1, TSR4, DIS3, TOS7, RCL1, MDM12, CSI2, IZH2, PHO80, ALG6, YSP3, SGT2, TIR2, AUS1, YOR013W, ERP4, ROD1,
YOR019W, HSP10, SFM1, AHC1, HST3, CIN5, YOR029W, DFG16, CRS5, AKR2, SHE4, PEP12, CKB2, TOM6, STD1, TMC1, SGT1, ASE1, SLD7, CKA2, RPL3, MSA1, GYP1, DIA2, TGL5,
WHI5, LPX1, OST3, VPS21, ARF3, YOR097C, KTR1, OST2, VAM3, RGS2, INP53, AZF1, GCY1, PFY1, ORT1, YOR131C, VPS17, BAG7, IDH2, SIA1, RUP1, SFL1, LSC1, PNO1, YOR146W,
SPP2, SMP3, MRPL23, RPB2, SLP1, ISN1, PUP1, MTR10, PNS1, DDP1, SEY1, SWT1, RPS28A, DCS2, MED4, HEM15, GAC1, LAS17, GSP2, TUF1, ULS1, PEX27, MRM1, RET1, NPT1,
MGM1, STE4, SAS5, AIM41, RFC1, STE13, DSC3, YOR225W, HER1, MCP1, WTM2, WTM1, MKK1, KIN4, IRC13, YOR238W, MET7, ESA1, DGA1, SRL1, YOR248W, CDC31, HRK1, PAC1, VPH1,
FSF1, HEM4, RFM1, FSH3, PLP2, YOR283W, HUA2, RDL1, RRP36, YOR289W, YPK9, YOR292C, TIM18, MUM3, MBF1, YOR300W, RAX1, YOR302W, ISW2, BIL1, MCH5, SLY41, SNU66, COT1, PMT3,
LDB19, PRO2, PDR10, KRE5, RPA43, TYE7, PUT4, TFB6, SOG2, MSC6, GDS1, SNX3, VTS1, PDE2, PRE10, YOR365C, SCP1, GPB1, NUD1, ALD4, ATF1, AMF1, YOR379C, FIT2, FIT3,
PHR1, FEX1, ERR1, YRF1-7, ERR2, HSP32, FEX2, YPL278C, YPL277C, SAM3, ATP15, KAR9, PLC1, ACM1, YPL264C, CUB1, THI21, YPL257W, BBP1, YAH1, ATG41, RBD2, YPL245W, HUT1, HSP82,
SUI3, VMA11, ALG5, GRE1, FMP40, FLC1, PCL8, SAR1, CBP3, LEA1, SRP72, RKM1, PGC1, TPK2, NAB3, POS5, UIP4, MRN1, RTC6, PPQ1, CUP9, COX10, DAP1, MLH3, CDC60,
PRM4, PEP4, RRD2, PRP46, YPL150W, ATG5, KES1, POC4, YPL142C, MKK2, UME1, GIP3, ODC1, RDS2, COX11, TAF14, HHO1, NAN1, RNY1, DBP1, HOS3, BEM3, YPL113C, GDE1, SYH1,
FMP30, MGR2, YDC1, SEC16, SEN54, RPL21B, BTS1, HTC1, CWC27, GRX5, LGE1, LEE1, MNN9, DIG1, MRX11, MET31, EGD1, YFS1, SRL4, TRM44, IRC15, HST2, RET3, CHL1, NCR1,
LSP1, ULA1, HAT1, PDH1, HAL1, ICL2, REC8, SUT2, MRX21, DSS4, MCM4, AGC1, EAF3, YME1, YOP1, APL4, SRO7, GLN1, TIF5, PUF2, RPL43A, ATG11, YPR053C, YMC1, YPR059C,
UBA3, ISA2, HOS1, MED1, YPR071W, TEF1, DIB1, MDM36, ASA1, SUA7, VPS69, YPR089W, ASR1, SYT1, YPR096C, RPL11A, PRE2, ISR1, RPN7, GLD1, DBF20, PIS1, RGC1, MRI1, CLB2,
CLB5, AXL1, CTR1, YLH47, RRP9, TAZ1, YPR147C, URN1, PIN3, NCA2, TPO3, CUR1, KRE6, GPH1, SGV1, MMS1, RHO1, MRP2, BSP1, DPB2, BET2, PRP4, AOS1, SEC23, SMX3,
DPM1, GDB1, ATG13, MLC2, RPC82, AQY1, SGE1, ARR1, ARR3, GDH3, GPB2, PEX22, ACS1, FLC2, OAF1, AIM2, GEM1, PTA1, CLN3, CYC3, FUN19, DRS2, PMT2, FUN26, ATS1,
TPD3, NTG1, SYN8, DEP1, CYS3, MDM10, SPO7, FUN14, SSA1, VPS8, TFC3, SWD1, RFA1, KIN3, UIP3, YAT1, SWH1, FLO1, YAR068W, PHO11, YBL113C, YBL111C, MIX23, SEA4, SFT2,
YBL100C, MRX3, ROX3, MAP2, AVT5, TEL1, BOI1, CDC27, YBL083C, YBL081W, YBL077W, PRS4, SHP1, PIN4, MOH1, PSY4, MRPL16, RIB1, SHE1, RPL19B, RRN10, NCL1, RFT1, APN2, SLA1,
LDB7, NTH2, RER2, COQ1, GPI18, UGA2, DSF2, FLR1, HHT1, IPP1, YBR012C, YBR013C, KAP104, FUR4, POA1, CHS3, SCO2, CDS1, RKM3, PDX3, CSG2, SCO1, CHS2, CST26, QDR3,
TCM62, ZTA1, REB1, RFS1, MUM2, ECM2, TIP1, TAT1, YBR071W, HSP26, ECM33, SPT7, RFC5, KHA1, TOK1, SRS2, GWT1, ARG3, TRL1, EXO70, ALY2, TAX4, IML2, ARP4, PRY1,
PRY3, ARG2, YJL068C, MPM1, YJL064W, LAS21, BNA3, ZAP1, LOG1, TDH1, IRC8, MTR4, GYP6, TAD2, BET4, VPS53, YKR104W, YPR204W, YBR219C, YDR098C-A, YDR170W-A, YDR210C-C, CSH1, YDR261C-C, YDR316W-A,
YDR365W-B, YDR365W-A, LYS20, YEL076C, IMP21, YER137C-A, YER159C-A, YGR161C-D, YGR027W-B, YGR038C-A, YGR027W-A, YGR109W-A, YGR161C-C, YIL171W, YJR028W, YJR026W, YLR157C-B, YLR157C-A, YLR227W-A, YLR256W-A, YML045W, GIP2, YNL284C-A, YNL284C-B, YNL054W-A,
YOL103W-A, HXT12, YOR142W-B, YOR142W-A, YOR192C-A, YOR343W-A, YPL257W-A, YPR137C-A, YPR158W-A, YBL005W-A, YBR012W-A, AAP1, YBL101W-B, YBR012W-B, YCL020W, YDR261W-A, YGR161W-A, YHR214C-C, YML045W-A, YMR046C, YPR158W-B

Microarray analysis - WT vs TF Deletion (indirect evidence; Reimand 2010, PMID 20385592). Strain BY4741; S288C; R1158. Condition: Standard YPD conditions Dataset ewxtracted from The Longhorn Array Database (LAD). Transcription factor gene deletion. Genes positively regulated (67):
YBR089W, FES1, OPY1, GPX2, YPT10, ARP2, GCV1, YDR209C, CPP2, AHA1, PRB1, SMB1, QCR6, ERJ5, MCY1, TIM21, RTS3, PUP2, ARG4, CRP1, UBP7, AYR1, DSN1, ASF1, NNF1,
MRP8, CWP1, PHD1, CAP1, MET14, MLO50, ICT1, TOS4, CPR6, LSM3, GTR1, CCS1, FDO1, SPT21, PRE5, RFA2, ZIM17, PCL1, RHO5, MIC27, RAS2, BDP1, SIS1, YNR005C, ATG19,
PRE6, STI1, CUE5, CDC21, HIS3, RPN8, MBF1, SNX3, SCP1, RGL1, ALD6, PHO85, SWI1, MET16, SHP1, MRX18, YBR071W

Regulon: MET28 regulon
Systematic name: YIR017C
Product: Met28p
